Caption: KEGG significant enrichment pathway relationship
Paper: The transcriptional regulation effects of histidine, isoleucine and glutamate on free exopolysaccharide biosynthesis of Streptococcus thermophilus 937. Yunchao Wa, et al. Front Microbiol. 2024;15(NA). PMC11751036, F9
Pathway figure: Transcriptional regulation effects of histidine, isoleucine and glutamate on free exopolysaccharide biosynthesis of Streptococcus thermophilus 937
